Chek2 (MGI:MGI:1355321)
Organism: Mus musculus
Type: Gene Ontology causal activity model

Annotated activities:
- Chek2 acts causally upstream of or within signal transduction in response to DNA damage (occurs in fibroblast) [direct assay: PMID 14744935]
- Chek2 acts causally upstream of or within mitotic G2 phase [mutant phenotype: PMID 10710310]
- Chek2 acts causally upstream of or within intrinsic apoptotic signaling pathway in response to DNA damage by p53 class mediator [mutant phenotype: PMID 10710310]
- Chek2 acts causally upstream of or within signal transduction in response to DNA damage [sequence orthology: GO_REF:0000008]
- Chek2 acts causally upstream of or within response to gamma radiation (occurs in precursor B cell) [direct assay: PMID 14744935]
- Chek2 acts causally upstream of or within DNA damage response, signal transduction by p53 class mediator [mutant phenotype: PMID 10710310]
- Chek2 acts causally upstream of or within apoptotic process (occurs in thymocyte) [mutant phenotype: PMID 18614044]
- Chek2 acts causally upstream of or within DNA damage response [sequence orthology: PMID 24550317]
- Chek2 acts causally upstream of or within cellular response to gamma radiation [mutant phenotype: PMID 10710310]
- Chek2 acts causally upstream of or within peptidyl-serine phosphorylation [direct assay: PMID 10710310]
- Chek2 has protein kinase activity [direct assay: PMID 10710310]